Organism: Homo sapiens

Steps in order:

Reaction 1: 3a translocates to the ERGIC
Inputs: 3a(1-274) [endoplasmic reticulum lumen]
Outputs: 3a(1-274) [endoplasmic reticulum-Golgi intermediate compartment]
Viral protein 3a translocates from the cytosol to the ERGIC (endoplasmic reticulum Golgi intermediate compartment) (Oostra et al. 2006).
Evidence (PubMed): 16474139
Follows, from another pathway: mRNA3 is translated to protein 3a
Next: step 2

Reaction 2: GalNAc is transferred onto 3a
Inputs: UDP-GalNAc + 3a(1-274)
Outputs: H+ + UDP + GalNAc-O-3a
Compartment: endoplasmic reticulum-Golgi intermediate compartment
Enzyme or catalyst: GALNT1 [endoplasmic reticulum-Golgi intermediate compartment membrane], polypeptide N-acetylgalactosaminyltransferase activity (EC 2.4.1.41)
A sialyltransferase adds a terminal sialic acid moiety to protein 3a with an O-linked glycosyl side chain. This glycosylated form later is associated with the virion (Oostra et al, 2006).
Where:
  UDP-GalNAc = UDP-alpha-D-galactosamine
  GalNAc-O-3a: with O-(N-acetylamino)galactosyl-L-threonine
Evidence (PubMed): 16474139
Next: step 3

Reaction 3: O-glycosylation of 3a is terminated
Inputs: CMP-Neu5Ac [endoplasmic reticulum-Golgi intermediate compartment] + GalNAc-O-3a [endoplasmic reticulum-Golgi intermediate compartment]
Outputs: O-glycosyl 3a [endoplasmic reticulum-Golgi intermediate compartment membrane] + CMP [endoplasmic reticulum-Golgi intermediate compartment]
Enzyme or catalyst: sialyltransferases [Golgi membrane], sialyltransferase activity (EC 2.4.99)
A sialyltransferase adds a terminal sialic acid moiety to protein 3a with an O-linked glycosyl side chain. This glycosylated form later is associated with the virion (Oostra et al, 2006).
Where:
  CMP-Neu5Ac = CMP-N-acetyl-beta-neuraminate(2-)
  O-glycosyl 3a: with O-glycosyl-L-threonine
  CMP = cytidine 5'-monophosphate
  sialyltransferases = any of ST6GAL1, ST6GALNAC2, ST3GAL1, ST3GAL2, ST3GAL3, ST3GAL4, ST6GALNAC3, ST6GALNAC4
Evidence (PubMed): 16474139
Next: step 7, step 4

Reaction 4: 3a localizes to the cell membrane
Inputs: O-glycosyl 3a tetramer [endoplasmic reticulum-Golgi intermediate compartment membrane]
Outputs: O-glycosyl 3a [plasma membrane]
As it contains cargo sorting motifs in its cytoplasmic domain, protein 3a gets localized by the cell's protein transport system to the cell membrane where it functions as an ion channel (Tan et al, 2004). This ion channel function is necessary for the protein's pro-apoptotic function (Chan et al, 2009).
Where:
  O-glycosyl 3a tetramer = complex of 4 O-glycosyl 3a
Evidence (PubMed): 15194747, 19398035
Next: step 5, step 6
Leads on, in another pathway, to: SARS-CoV-1 3a binds to caspase-1; SARS-CoV-1 3a tetramer induces potassium efflux

Reaction 5: 3a is externalized together with membrane structures
Inputs: Host Derived Lipid Bilayer Membrane [plasma membrane] + O-glycosyl 3a tetramer [plasma membrane]
Outputs: 3a:membranous structure [extracellular region]
Membranous structures containing protein 3a are being shedded from the cell membrane (Huang et al, 2006).
Where:
  3a:membranous structure = complex of O-glycosyl 3a tetramer, Host Derived Lipid Bilayer Membrane
Evidence (PubMed): 16352545
Next: step 4

Reaction 6: Endocytosis of protein 3a
Inputs: O-glycosyl 3a tetramer [plasma membrane]
Outputs: O-glycosyl 3a tetramer [endocytic vesicle membrane]
Protein 3a is rapidly internalized into cells by endocytosis. It contains a Yxxφ motif and also diacidic motifs which are typically found in internalized membrane proteins (Tan et al, 2004). The ability to be internalized is necessary for the protein's pro-apoptotic function (Wong et al, 2006; Chan et al, 2009).
Evidence (PubMed): 15194747, 19398035, 16212942
Leads on, in another pathway, to: SARS-CoV-1 3a binds RIPK1:RIPK3 oligomer

Reaction 7: Protein 3a forms a homotetramer
Inputs: 4 O-glycosyl 3a
Outputs: O-glycosyl 3a tetramer
Compartment: endoplasmic reticulum-Golgi intermediate compartment membrane
Protein 3a can form homodimers and tetramers. The homotetramer shows typical patterns of ion channels. Transport of potassium ions through this channel is effective (Lu et al, 2006). Potassium efflux by protein 3a is important for 3a-induced NLRP3 inflammasome activation (Chen et al, 2019).
Evidence (PubMed): 30761102
Leads on, in another pathway, to: SARS-CoV-1 3a tetramer binds to CAV1; Accessory proteins are recruited to the maturing virion

Genes (9): GALNT1, ST3GAL1, ST3GAL2, ST3GAL3, ST3GAL4, ST6GAL1, ST6GALNAC2, ST6GALNAC3, ST6GALNAC4
Severe acute respiratory syndrome-related coronavirus genes: 3a

Pathway: Maturation of protein 3a
Reactome R-HSA-9683673; GO: viral protein processing (GO:0019082)

Parent pathway: Translation of Structural Proteins

Protein 3a is associated with protein M and is found in the virion, although its function in the structure seems non-essential. 3a is O-glycosylated and forms a homotetramer with porin function (Oostra et al, 2006; Lu et al, 2006).
Evidence (PubMed): 16474139, 16894145